MNXR198924: 1,4-dihydroxy-2-naphthoate octaprenyltransferase

Reaction: diphosphate + CO2 + 2-demethylmenaquinone-8 = all-trans-octaprenyl diphosphate + 1,4-dihydroxy-2-naphthoate
Not balanced or not checked.
Compounds:
- diphosphate (MNXM11; chebi:33019), HO7P2, charge -3, SMILES [H]OP(=O)([O-])OP(=O)([O-])[O-]
- CO2 (MNXM13; chebi:16526), CO2, charge 0, SMILES O=C=O
- 2-demethylmenaquinone-8 (MNXM2178; chebi:48455), C50H70O2, charge 0, SMILES CC(C)=CCC/C(C)=C/CC/C(C)=C/CC/C(C)=C/CC/C(C)=C/CC/C(C)=C/CC/C(C)=C/CC/C(C)=C/CC1=CC(=O)C2=CC=CC=C2C1=O
- all-trans-octaprenyl diphosphate (MNXM1372305; chebi:57711), C40H65O7P2, charge -3, SMILES CC(C)=CCC/C(C)=C/CC/C(C)=C/CC/C(C)=C/CC/C(C)=C/CC/C(C)=C/CC/C(C)=C/CC/C(C)=C/COP(=O)([O-])OP(=O)([O-])[O-]
- 1,4-dihydroxy-2-naphthoate (MNXM552; chebi:11173), C11H7O4, charge -1, SMILES O=C([O-])C1=C(O)C2=C(C=CC=C2)C(O)=C1

The same reaction in each source database:
- ModelSEED rxn10093 (1,4-dihydroxy-2-naphthoate octaprenyltransferase; DHNAOT; DMK-RXN): 1-4-Dihydroxy-2-naphthoate + Farnesylfarnesylgeraniol = CO2 + PPi + 2 H+ + 2-Demethylmenaquinone 8
- ModelSEED rxn39094 (DMK-RXN; 1,4-dihydroxy-2-naphthoate octaprenyltransferase; reac_303): 1-4-Dihydroxy-2-naphthoate + Farnesylfarnesylgeraniol = CO2 + PPi + 2 H+ + 2-Demethylmenaquinone 8
